# CELA2A
Organism: Homo sapiens
Identifier: P08217
Protein name: Chymotrypsin-like elastase family member 2A

Regulation collected from pathway and interaction resources:
1. Signalling regulators without a cited paper, each inhibits CELA2A: PI3 [Guide2Pharma]
2. AR (Androgen receptor) regulates transcription of CELA2A [HTRIdb; PMID 20610535]
3. ESR2 (Estrogen receptor beta) regulates transcription of CELA2A [PAZAR; PMID 21235772]
4. FOXP3 (Forkhead box protein P3) regulates transcription of CELA2A [HTRIdb; PMID 20554955]
5. LEF1 (Lymphoid enhancer-binding factor 1) induces transcription of CELA2A [Pavlidis2021; PMID 14594802]
6. RUNX1 (Runt-related transcription factor 1) induces transcription of CELA2A [Pavlidis2021; PMID 16247445]

Intercellular roles and location: ecm, ecm regulator, intracellular, receptor, secreted